Relations of Homo sapiens GAGE12J in Comparative Toxicogenomics Database, through Pathway Commons
This database curates links between chemicals and genes. Its gene-to-gene pairs are inferred by rule, often only because both genes are linked to the same chemical, so the cited papers may not show a direct effect.

GAGE12J has its expression controlled by NAT10 [PMID 35877022].
GAGE12J is affected by benzo[a]pyrene [PMID 27901495]; cadmium atom [PMID 24376830].